Relations of Homo sapiens GPN3 in Comparative Toxicogenomics Database, through Pathway Commons
Gene-to-gene relations here were derived automatically, often by joining two papers through a shared chemical. They need not mean that one gene acts on the other.

GPN3 has its expression controlled by PPARA [PMID 19710929].
GPN3 is affected by Arsenic Trioxide [PMID 20458559]; CGP 52608 [PMID 28238834]; Lactic Acid [PMID 30851411]; Resveratrol [PMID 23557933]; Vitamin E [PMID 19244175]; all-trans-retinoic acid [PMID 33167477]; bisphenol A [PMID 33376534]; cyclosporin A [PMID 20106945, 25562108]; dicrotophos [PMID 28302478]; hydrogen peroxide [PMID 20044591]; nickel atom [PMID 23195993]; ozone [PMID 35430440]; pirinixic acid [PMID 19710929]; valproic acid [PMID 29154799].
GPN3 is in a complex with RORA.